Cholesterol esters

SwissLipids class SLM:000000470.
Parent class: Sterol esters
Formula: C28H45O2R
SMILES: [H][C@@]1(CC[C@@]2([H])[C@]3([H])CC=C4C[C@H](CC[C@]4(C)[C@@]3([H])CC[C@]12C)OC([*])=O)[C@H](C)CCCC(C)C
ChEBI: CHEBI:17002
Lipid structures in the class: 86
PMIDs: 15897609, 16478722, 17237796, 18403318

1 Cholesterol esters => 1 Cholesterol esters (RHEA:39008), catalysed by MTTP (Homo sapiens), MTTP (Bos taurus), Mttp (Rattus norvegicus)
Proteins acting on it or on its members in Homo sapiens (Human): MTTP (Microsomal triglyceride transfer protein large subunit)
Proteins acting on it or on its members in Bos taurus (Bovine): MTTP (Microsomal triglyceride transfer protein large subunit)
Proteins acting on it or on its members in Rattus norvegicus (Rat): Mttp (Microsomal triglyceride transfer protein large subunit)